Target: MOSMO
Organism: Homo sapiens
Identifier: Q8NHV5
Protein name: Modulator of smoothened protein

Regulation collected from pathway and interaction resources:
- AR (Androgen receptor) regulates transcription of MOSMO [HTRIdb; PMID 20610535]
- FOXP3 (Forkhead box protein P3) regulates transcription of MOSMO [HTRIdb; PMID 20554955]

Intercellular roles and location: cell surface, intracellular, plasma membrane, transmembrane